EC 1.5.1.3: dihydrofolate reductase (BRENDA) (part 7 of 34)
Reaction: 5,6,7,8-tetrahydrofolate + NADP+ = 7,8-dihydrofolate + NADPH + H+

Inhibitors (-):
- 7H-pyrrolo(3,2-f) quinazoline-1, 3-diamine (PQD) inhibition kinetics, overview; Escherichia coli [Srinivasan 2015b]
- analysis of 1,3,5-triazine-2,4-diamine and 1,2,4-triazine-2,4-diamine group-containing compounds as potential inhibitors of Escherichia coli DHFR. Fifteen derivatives of 1,3,5-triazine-2,4-diamine are assessed for their ability to bind to the apo form of enzyme EcDHFR. Quantitative structure-activity relationship analysis and macromolecular docking of the diaminotriazine series of compounds, overview. Effects of 1,3,5-triazine-2,4-diamine derivatives on the cofactor NADPH binding; Escherichia coli [Srinivasan 2015a]
- analysis of enzyme susceptibility to a range of classical inhibitors normally used in the treatment of cancer, bacterial or protozoal infections, in vivo effects in presence of absence of thymidine and/or folate, overview. Modulating certain medium components can affect drug sensitivity, presumably by either competition for uptake and competition for the active site of DHFR-TS. In the case of one human thymidylate synthase inhibitor raltitrexed, the inhibitor is more potent against the intact parasite. Addition of extra glutamic acid residues not only improves retention in the cell, but also increases potency against thymidylate synthase, as it does in human cells. No inhibition by FdUMP; Trypanosoma brucei [Gibson 2016]
- antifolate compounds can serve as inhibitors of BmDHFR; Brugia malayi [Perez-Abraham 2016]
- binding study of mutant R53M enzyme from methotrexate resistant strain with methotrexate; Leishmania major [Arrebola 1994]
- design and development of enzyme inhibitors based on on the bioactive conformation of WR99210 extracted from the X-ray crystal structure of quadruple mutant parasite DHFR enzyme, virtual screening and molecular docking, overview; Plasmodium falciparum [Adane 2009]
- design and synthesis of a series of bicyclic pyrido[2,3-d]pyrimidines that contain an N6-(substituted phenyl)pyrido[2,3-d]pyrimidine-2,4,6-triamine scaffold in which the substituted aniline is directly attached to the 6-position of the pyrido[2,3-d] pyrimidine ring as selective and potent inhibitors of pathogenic sources of dihydrofolate reductase (DHFR) such as Pneumocystis jirovecii, a causative agent of pneumonia in HIV/AIDS patients. Analysis of the interactions that enhance the selectivity of binding and to directly compare the binding of the most potent analogue in the series, N6-methyl-N6-(3,4,5-trifluorophenyl)pyrido[2,3-d]pyrimidine-2,4,6-triamine with enzyme from Homosapiens, Pneumocystis carinii, and Pneumocystis jirovecii, overview; Homo sapiens [Cody 2015]
- design and synthesis of a series of bicyclic pyrido[2,3-d]pyrimidines that contain an N6-(substituted phenyl)pyrido[2,3-d]pyrimidine-2,4,6-triamine scaffold in which the substituted aniline is directly attached to the 6-position of the pyrido[2,3-d] pyrimidine ring as selective and potent inhibitors of the enzyme. Analysis of the interactions that enhance the selectivity of binding and to directly compare the binding of the most potent analogue in the series, N6-methyl-N6-(3,4,5-trifluorophenyl)pyrido[2,3-d]pyrimidine-2,4,6-triamine with enzyme from Homosapiens, Pneumocystis carinii, and Pneumocystis jirovecii, overview; Pneumocystis jirovecii [Cody 2015]
- design and synthesis of a series of bicyclic pyrido[2,3-d]pyrimidines that contain an N6-(substituted phenyl)pyrido[2,3-d]pyrimidine-2,4,6-triamine scaffold in which the substituted aniline is directly attached to the 6-position of the pyrido[2,3-d] pyrimidine ring as selective and potent inhibitors. Analysis of the interactions that enhance the selectivity of binding and to directly compare the binding of the most potent analogue in the series, N6-methyl-N6-(3,4,5-trifluorophenyl)pyrido[2,3-d]pyrimidine-2,4,6-triamine with enzyme from Homosapiens, Pneumocystis carinii, and Pneumocystis jirovecii, overview; Pneumocystis carinii [Cody 2015]
- design of an inhibitor series from the antifolate trimethoprim with a hydrophobic dihydrophthalazine heterocycle, and determination of the potency of this inhibitor series based on inhibition of DHFR enzyme activity and bacterial growth, including in the presence of the exogenous product analogue folinic acid, overview. Four buried waters act as placeholders for a conserved hydrogen-bonding network to the substrate and indicate an important role in protein stability during catalytic cycling. In these structures, the nicotinamide of the nicotinamide adenine dinucleotide phosphate cofactor is visualized outside of its binding pocket, which is exacerbated by RAB binding. Substrate inhibitors may gain advantages in potency by the perturbation of cofactor dynamics. The inhibitors show competitive inhibition. Exogenous folate and low pH at pH 5.8 reduce the MIC values of the anti-folate inhibitors; Enterococcus faecalis [Bourne 2014]
- development of a series of propargyl-linked antifolates that are potent inhibitors of DHFR from multiple species. One of the strengths of this series is the flexibility and versatility to target TMP-resistant species, regardless of whether that resistance occurs natively or via acquired mutations. Determination and comparison of inhibition kinetics and binding structures of human and Klebsiella enzymes with propargyl-linked antifolate inhibitors, overview; Homo sapiens, Klebsiella pneumoniae [Lamb 2014]
- development of antifolates based on 3,4-dihydropyrimidine-2-one and 5-(3,5-dimethoxybenzyl)pyrimidine-2,4-diamine motifs; Leishmania major [Bibi 2021]
- in presence of up to 4 M urea, wild-type retains more than 80% of its catalytic activity. Mutant W48Y loses more than 20% of activity in presence of 1 M urea; Plasmodium falciparum [Kamchonwongpaisan 2007]
- inhibitor design and synthesis, computational modeling, analysis of the interactions of the biphenyl compounds with the enzyme, and drug selectivity in comparison to the human enzyme, overview; Cryptosporidium hominis [Bolstad 2008]
- inhibitor design and synthesis, overview; Pneumocystis carinii, Toxoplasma gondii [Gangjee 2008d]
- inhibitor design based on a trimethoprim-like scaffold, overview; Bacillus anthracis, Homo sapiens [Beierlein 2008]
- inhibitor design, structure-activity relationships of the antifolates: methyl groups at the meta and para positions of the distal phenyl ring achieve the greatest number of interactions with the pathogenic enzyme and the greatest degree of selectivity over the human enzyme, antifungal activity can be tuned with substitution patterns at the propargyl and para-phenyl positions, overview; [Candida] glabrata [Liu 2009]
- inhibitor development, molecular docking, modelling, pharmacophore mapping, and three-dimensional quantitative structure-activity relationship studies, 3D-QSAR, studies using the crystal structure, PDB ID 1DF7, determination of structure-functional requirements for the binding of the DHFR inhibitors, overview; Mycobacterium avium [Bag 2009]
- inhibitor synthesis and molecular modelling; Escherichia coli, Homo sapiens, Toxoplasma gondii [Gangjee 2008c]
- inhibitory effect increased with the radius of the cations; Escherichia coli [Baccanari 1975]
- inhibitory effect of antifolate drugs on enzymatic activity, and inhibitory activity of four aporphine alkaloids from Rollinia pittieri and Pseudomalmea boyacana, and some 2,4-diamino-pyrimidine antifolates, overview; Leishmania braziliensis, Leishmania panamensis, Trypanosoma cruzi [Osorio 2013]
- inhibitory potencies of diverse 2,4-pteridinediamine derivates and pyrimido[4,5-d]pyrimidine-2,4-diamine derivates, molecular dynamic simulations, detailed overview; Escherichia coli, Homo sapiens [Banjanac 2009]
- molecular docking of 2,4-diamino-5-methyl-5-deazapteridine derivatives as inhibitors to human DHFR, drug-receptor interaction study, method development and evaluation, overview; Homo sapiens [Srivastava 2008]
- no effect of biopterin and dihydrobiopterin at 0.1 mM; overview; Crithidia fasciculata, Strigomonas oncopelti [Gutteridge 1969]
- no inhibition with trimethoprim up to 1.38 mM; Escherichia coli [Giladi 2003]
- not inhibitory: trimethoprim and pyrimethamine; Lausannevirus [Mueller 2017]
- overview; Mus musculus, Pigeon, Bos taurus, Enterococcus faecium, Escherichia coli, Gallus gallus, Lacticaseibacillus casei, Sus scrofa, Rattus norvegicus, Candida albicans [Kraut 1987, Roth 1983, Baker 1969, Baccanari 1989]
- overview antifolate inhibitors, especially methotrexate, and sensitivity or resistance in plants; Datura inoxia, Daucus carota, Glycine max, Nicotiana plumbaginifolia, Nicotiana tabacum, Petunia x hybrida, Zea mays [Cella 1993]
- overview: design of inhibitors from X-ray crystal structures; Escherichia coli, Gallus gallus, Lacticaseibacillus casei [Roth 1986]
- overview; stereochemistry of inhibitor binding; Bacteria, Escherichia coli, Gallus gallus, Lacticaseibacillus casei [Kraut 1987]
- quantitative structure-activity relationship study of enzyme inhibitors using 2D-QSAR and 3D-QSAR models and methods, algorithms and method development and evaluation, overview. The biological activities pf the inhibitor molecules are correctly predicted by all the quantitative activity-structure relationship models, molecular docking study. Structures of the 23 DHFR inhibitors are obtained from molecular dynamics calculations using the human DHFR as the starting structure, PDB ID 2W3M; Homo sapiens [Garro Martinez 2017]
- selectivity of the ihibitors versus enzymes PTR1 and DHFR, overview; Trypanosoma brucei brucei [Tassone 2021]
- stable in up to 3 M urea; wild-type enzyme is not affected by presence of NaCl or KCl up to a concentration of 0.3 M, while the His-tagged enzyme is affected even at low concentrations; Halalkalibacterium halodurans [Redecke 2007]
- stereochemistry of inhibitor binding; protozoa, vertebrata, Bacteria, Escherichia coli, Gallus gallus, Lacticaseibacillus casei [Kraut 1987, Freisheim 1984]
- structure based inhibitor development of propargyl derivatives of trimethoprim for inhibition of resistant enzyme, overview; Staphylococcus aureus [Frey 2009]
- structure-based three-dimensional quantitative structure-activity relationship 3D-QSAR approach to predict the biochemical activity for inhibitors of Trypanosoma cruzi dihydrofolate reductase-thymidylate synthase and comparison with human dihydrofolate reductase. Crystal structures of complexes of the enzyme with eight different inhibitors of the DHFR activity together with the structure in the substrate-free state have been used to validate and refine docking poses of ligands, good agreement between experimental and predicted enzyme inhibition data; Homo sapiens [Schormann 2008]
- structure-based three-dimensional quantitative structure-activity relationship 3D-QSAR approach to predict the biochemical activity for inhibitors of Trypanosoma cruzi dihydrofolate reductase-thymidylate synthase. Crystal structures of complexes of the enzyme with eight different inhibitors of the DHFR activity together with the structure in the substrate-free state have been used to validate and refine docking poses of ligands, good agreement between experimental and predicted enzyme inhibition data; Trypanosoma cruzi [Schormann 2008]
- successful dual inhibition of Trypanosoma brucei dihydrofolate reductase (TbDHFR) and Trypanosoma brucei pteridine reductase 1 (TbPTR1, EC 1.5.1.33) has implications in the exploitation of anti-folates. Molecular docking of a ligand library of 5742 compounds against TbPTR1 and identification of compounds showing promising binding modes. The protein-ligand complexes are subjected to molecular dynamics to characterize their molecular interactions and energetics, followed by in vitro testing. Five compounds show low micromolar Trypanosome growth inhibition in in vitro experiments that might be acting by inhibition of TbPTR1. Docking study with TbPTR1 and comparison with Trypanosoma cruzi PTR2, moleuclar dynamics, overview; Trypanosoma brucei brucei, Trypanosoma cruzi [Kimuda 2019]
- synthesis and evaluation of 2,4-diaminofuro[2,3-d]pyrimidine inhibitors, overview; Homo sapiens, Mus musculus [Gangjee 2009a]
- synthesis of trimethoprim derivatives containing an acryloyl linker and a dihydophthalazine moiety. Structural data reveal accommodation of predominantly the S-enantiomer of the inhibitors within the folate-binding pocket. Longer modifications at the chiral carbon, such as p-methylbenzyl, protrude from the pocket into solvent and result in poorer Ki values, as do modifications with greater torsional freedom, such as 1-ethylpropyl; Staphylococcus aureus [BRENDA reference 764628]
- the enzyme from Bacillus anthracis is naturally resistant to trimethoprim, at least in part due to the presence of a Phe96 substitution in the putative trimethoprim binding site of the enzyme. Inhibitor development by virtual screening for dual-site inhibitors, overview; Bacillus anthracis [Bennett 2009]
- thymidylate synthase activity inhibitors; Tetradesmus obliquus [Bachmann 1987]
- (-)-epicatechin; Brugia malayi, Wuchereria bancrofti [Tobias 2018]
- (-)-epicatechin gallate; Brugia malayi, Wuchereria bancrofti [Tobias 2018]
- (-)-epicatechin gallate (competitive to 7,8-dihydrofolate, formation of a slow dissociation ternary complex by the reaction of NADPH with the enzyme-inhibitor complex. Ionization state of E30 is critical for inhibitory activity); Bos taurus [Navarro-Peran 2005]
- (-)-epigallocatechin gallate (competitive to 7,8-dihydrofolate, formation of a slow dissociation ternary complex by the reaction of NADPH with the enzyme-inhibitor complex. Ionization state of E30 is critical for inhibitory activity); Bos taurus [Navarro-Peran 2005]
- (1E)-1-[4-[(3,5-dichloropyridin-4-yl)oxy]phenyl]ethanone thiosemicarbazone; Plasmodium falciparum [Adane 2008]
- (2,4-diaminopyrimidin-5-yl)methyl naphthalene-2-sulfonate; Mycobacterium avium, Pneumocystis carinii, Rattus norvegicus, Toxoplasma gondii [Bag 2010]
- (2,5-dimethyl-1,4-phenylene)bis(methylene) bis(N-[amino(imino)methyl](imidothiocarbamate)) (50% inhibition at 0.000075 mM); Escherichia coli [Summerfield 2006]
- (2-(4-((2,4-diaminopyrimidine-5-yl)methyl)-2,6-dimethoxyphenoxy)-2-oxoethyl)glutamic acid (16fold selectivity for Leishmania major enzyme over human enzyme); Leishmania major [Bibi 2021]
- (2-(4-((2,4-diaminopyrimidine-5-yl)methyl)-2,6-dimethoxyphenoxy)-2-oxoethyl)leucine (84fold selectivity for Leishmania major enzyme over human enzyme); Leishmania major [Bibi 2021]
- (2-(4-((2,4-diaminopyrimidine-5-yl)methyl)-2,6-dimethoxyphenoxy)-2-oxoethyl)phenylalanine (87fold selectivity for Leishmania major enzyme over human enzyme); Leishmania major [Bibi 2021]
- (2-(4-((2,4-diaminopyrimidine-5-yl)methyl)-2,6-dimethoxyphenoxy)-2-oxoethyl)tryptophan (10fold selectivity for Leishmania major enzyme over human enzyme); Leishmania major [Bibi 2021]
- (2E)-1-(1-cyclohexylphthalazin-2(1H)-yl)-3-[5-[(2,4-diaminopyrimidin-5-yl)methyl]-2,3-dimethoxyphenyl]prop-2-en-1-one; Enterococcus faecalis [Bourne 2014]
- (2E)-3-[5-[(2,4-diaminopyrimidin-5-yl)methyl]-2,3-dimethoxyphenyl]-1-(1-phenoxyphthalazin-2(1H)-yl)prop-2-en-1-one; Enterococcus faecalis [Bourne 2014]
- (2E)-3-[5-[(2,4-diaminopyrimidin-5-yl)methyl]-2,3-dimethoxyphenyl]-1-(1-phenylphthalazin-2(1H)-yl)prop-2-en-1-one; Enterococcus faecalis [Bourne 2014]
- (2E)-3-[5-[(2,4-diaminopyrimidin-5-yl)methyl]-2,3-dimethoxyphenyl]-1-(1-propylphthalazin-2(1H)-yl)prop-2-en-1-one; Enterococcus faecalis [Bourne 2014]
- (2E)-3-[5-[(2,4-diaminopyrimidin-5-yl)methyl]-2,3-dimethoxyphenyl]-1-[1-(2-methylphenyl)phthalazin-2(1H)-yl]prop-2-en-1-one; Enterococcus faecalis [Bourne 2014]
- (2E)-3-[5-[(2,4-diaminopyrimidin-5-yl)methyl]-2,3-dimethoxyphenyl]-1-[1-(3,3,3-trifluoropropyl)phthalazin-2(1H)-yl]prop-2-en-1-one; Enterococcus faecalis [Bourne 2014]
- (2E)-3-[5-[(2,4-diaminopyrimidin-5-yl)methyl]-2,3-dimethoxyphenyl]-1-[1-(3,5-dimethylphenyl)phthalazin-2(1H)-yl]prop-2-en-1-one; Enterococcus faecalis [Bourne 2014]
- (2E)-3-[5-[(2,4-diaminopyrimidin-5-yl)methyl]-2,3-dimethoxyphenyl]-1-[1-(3-fluorophenyl)phthalazin-2(1H)-yl]prop-2-en-1-one; Enterococcus faecalis [Bourne 2014]
- (2E)-3-[5-[(2,4-diaminopyrimidin-5-yl)methyl]-2,3-dimethoxyphenyl]-1-[1-(3-methylbut-2-en-1-yl)phthalazin-2(1H)-yl]prop-2-en-1-one; Enterococcus faecalis [Bourne 2014]
- (2E)-3-[5-[(2,4-diaminopyrimidin-5-yl)methyl]-2,3-dimethoxyphenyl]-1-[1-(3-methylbutyl)phthalazin-2(1H)-yl]prop-2-en-1-one; Enterococcus faecalis [Bourne 2014]
- (2E)-3-[5-[(2,4-diaminopyrimidin-5-yl)methyl]-2,3-dimethoxyphenyl]-1-[1-(4-fluorophenyl)phthalazin-2(1H)-yl]prop-2-en-1-one; Enterococcus faecalis [Bourne 2014]
- (2E)-3-[5-[(2,4-diaminopyrimidin-5-yl)methyl]-2,3-dimethoxyphenyl]-1-[1-(4-methoxyphenoxy)phthalazin-2(1H)-yl]prop-2-en-1-one; Enterococcus faecalis [Bourne 2014]
- (2E)-3-[5-[(2,4-diaminopyrimidin-5-yl)methyl]-2,3-dimethoxyphenyl]-1-[1-(4-methylphenoxy)phthalazin-2(1H)-yl]prop-2-en-1-one; Enterococcus faecalis [Bourne 2014]
- (2E)-3-[5-[(2,4-diaminopyrimidin-5-yl)methyl]-2,3-dimethoxyphenyl]-1-[1-(4-methylphenyl)phthalazin-2(1H)-yl]prop-2-en-1-one; Enterococcus faecalis [Bourne 2014]
- (2E)-3-[5-[(2,4-diaminopyrimidin-5-yl)methyl]-2,3-dimethoxyphenyl]-1-[1-(hexan-3-yl)phthalazin-2(1H)-yl]prop-2-en-1-one; Enterococcus faecalis [Bourne 2014]
- (2E)-3-[5-[(2,4-diaminopyrimidin-5-yl)methyl]-2,3-dimethoxyphenyl]-1-[1-(propan-2-yl)phthalazin-2(1H)-yl]prop-2-en-1-one; Enterococcus faecalis [Bourne 2014]
- (2E)-3-[5-[(2,4-diaminopyrimidin-5-yl)methyl]-2,3-dimethoxyphenyl]-1-[1-[4-(trifluoromethoxy)phenoxy]phthalazin-2(1H)-yl]prop-2-en-1-one; Enterococcus faecalis [Bourne 2014]
- (2S)-2-((4-[(2-amino-6-ethyl-4-oxo-4,7-dihydro-3H-pyrrolo[2,3-d]pyrimidin-5-yl)thio]benzoyl)amino)pentanedioic acid (50% inhibition at 0.00042 mM, additionally inhibitory on thymidylate synthase); Homo sapiens [Gangjee 2006]
- (2S)-2-((4-[(2-amino-6-methyl-4-oxo-4,7-dihydro-3H-pyrrolo[2,3-d]pyrimidin-5-yl)thio]benzoyl)amino)pentanedioic acid (50% inhibition at 0.0021 mM, additionally inhibitory on thymidylate synthase); Homo sapiens [Gangjee 2006]
- (2S)-2-[(4-([(2,4-diaminopteridin-6-yl)methyl](methyl)amino)phenyl)formamido]pentanedioic acid (i.e, methotrexate, A DHFR inhibitor, binds at the DHFR active site); Toxoplasma gondii [Sharma 2013]
- (2S)-2-[(5-{methyl[(2-methyl-4-oxo-3,4-dihydroquinazolin-6-yl)methyl]amino}thiophen-2-yl)formamido]pentanedioic acid (in low-folate medium, up to 300-fold increase of inhibitory activity); Trypanosoma brucei [Sienkiewicz 2008]
- (4-(1-[(5,7-diaminopyrimido[4,5-d]pyrimidin-2-yl)(methyl)amino]ethyl)phenyl)methanol; Escherichia coli, Homo sapiens [Banjanac 2009]
- (E)-1-(1-cyclopropyl-6,7-dimethoxyphthalazin-2(1H)-yl)-3-(5-((2,4-diaminopyrimidin-5-yl)methyl)-2,3-dimethoxyphenyl)prop-2-en-1-one; Staphylococcus aureus [BRENDA reference 764628]
- (E)-3-(5-((2,4-diaminopyrimidin-5-yl)methyl)-2,3-dimethoxyphenyl)-1-(1-(4-methoxyphenyl)phthalazin-2(1H)-yl)prop-2-en-1-one; Staphylococcus aureus [BRENDA reference 764628]
- (E)-3-(5-((2,4-diaminopyrimidin-5-yl)methyl)-2,3-dimethoxyphenyl)-1-(1-phenylphthalazin-2(1H)-yl)prop-2-en-1-one; Staphylococcus aureus [BRENDA reference 764628]
- (E)-3-(5-((2,4-diaminopyrimidin-5-yl)methyl)-2,3-dimethoxyphenyl)-1-(1-propylphthalazin-2(1H)-yl)prop-2-en-1-one; Staphylococcus aureus [BRENDA reference 764628]
- (E)-3-(5-((2,4-diaminopyrimidin-5-yl)methyl)-2,3-dimethoxyphenyl)-1-(6,7-dimethoxy-1-propylphthalazin-2(1H)-yl)prop-2-en-1-one; Staphylococcus aureus [BRENDA reference 764628]
- (E)-3-(5-((2,4-diaminopyrimidin-5-yl)methyl)-2,3-dimethoxyphenyl)-1-(6,7-dimethyl-1-propylphthalazin-2(1H)-yl)prop-2-en-1-one; Staphylococcus aureus [BRENDA reference 764628]
- (E)-5-[2-(2-methoxyphenyl)prop-1-en-1-yl]furo[2,3-d]pyrimidine-2,4-diamine (DHFR binding structure, modelling, overview); Homo sapiens, Mus musculus [Gangjee 2009a]
- (Z)-5-[2-(2-methoxyphenyl)prop-1-en-1-yl]furo[2,3-d]pyrimidine-2,4-diamine (DHFR binding structure, modelling, overview); Homo sapiens, Mus musculus [Gangjee 2009a]
- 1,1'-{6-[(4-nitrophenyl)amino]-1,3,5-triazine-2,4-diyl}bis(4-benzylpyrazinediium) (minimal inhibitory concentration: 0.003536 mM); Plasmodium falciparum [Ojha 2011]
- 1,1'-{6-[(4-nitrophenyl)amino]-1,3,5-triazine-2,4-diyl}bis(4-methylpyrazinediium) (minimal inhibitory concentration: 0.002418 mM); Plasmodium falciparum [Ojha 2011]
- 1,1'-{6-[(4-nitrophenyl)amino]-1,3,5-triazine-2,4-diyl}bis(4-phenylpyrazinediium) (minimal inhibitory concentration: 0.018 mM); Plasmodium falciparum [Ojha 2011]
- 1,3-phenylenebis(methylene) bis(N-[amino(imino)methyl](imidothiocarbamate)) (50% inhibition at 0.000075 mM); Escherichia coli [Summerfield 2006]
- 1,4-bis-([N-(1-imino-1-guanidino-methyl)]sulfanylmethyl)-3,6-dimethyl-benzene (binding of the inhibitor has both a favorable entropy and enthalpy of binding. Positive binding cooperativity between inhibitor and the cofactor NADPH. Binding of inhibitor to DHFR is 285fold tighter in the presence of the NADPH cofactor than in its absence); Escherichia coli [Batruch 2010]
- 1,4-phenylenebis(methylene) bis(N-[amino(imino)methyl](imidothiocarbamate)); Escherichia coli [Summerfield 2006]
- 1,6-bis-(4-fluoro-phenyl)-[1,3,5]triazine-2,4-diamine (IC50: 0.011 nM, 0.03 mM 7,8-dihydrofolate); Escherichia coli [Zolli-Juran 2003]
- 1-(3,4-dichlorophenyl)-6,6-dimethyl-1,6-dihydro-1,3,5-triazine-2,4-diamine (competitive inhibition); Trypanosoma brucei brucei [Tassone 2021]
- 1-(3,4-dichlorophenyl)-6-(4-nitrophenyl)-1,6-dihydro-1,3,5-triazine-2,4-diamine (competitive inhibition); Trypanosoma brucei brucei [Tassone 2021]
- 1-(3-([(2,4-diaminopteridin-6-yl)methyl]amino)phenyl)ethanol; Escherichia coli, Homo sapiens [Banjanac 2009]
- 1-(3-ethoxyphenyl)-6,6-dimethyl-1,6-dihydro-1,3,5-triazine-2,4-diamine; Escherichia coli [Srinivasan 2015a]
- 1-(4-chlorophenyl)-6,6-dimethyl-1,6-dihydro-1,3,5-triazine-2,4-diamine; Plasmodium falciparum, Escherichia coli [Adane 2008, Srinivasan 2015a]
- 1-(4-chlorophenyl)-6-methyl-1,6-dihydro-1,3,5-triazine-2,4-diamine (competitive inhibition); Trypanosoma brucei brucei [Tassone 2021]
- 1-(4-chlorophenyl)-6-propyl-1,6-dihydro-1,3,5-triazine-2,4-diamine (competitive inhibition); Trypanosoma brucei brucei [Tassone 2021]
- 1-(4-ethoxyphenyl)-6,6-dimethyl-1,6-dihydro-1,3,5-triazine-2,4-diamine; Escherichia coli [Srinivasan 2015a]
- 1-(4-methoxyphenyl)-6,6-dimethyl-1,6-dihydro-1,3,5-triazine-2,4-diamine (competitive inhibition); Trypanosoma brucei brucei [Tassone 2021]
- 1-(4-nitrophenyl)-3-[4-[4-[(4-nitrophenyl)carbamoylamino]phenoxy]phenyl]urea (NSC80735, complete inhibition at 1 mM); Escherichia coli [Srinivasan 2015b]
- 1-([N-(1-imino-guanidino-methyl)]sulfanylmethyl)-3-trifluoromethyl-benzene (binding of the inhibitor has both a favorable entropy and enthalpy of binding. Positive binding cooperativity between inhibitor and the cofactor NADPH. Binding of inhibitor to DHFR in the absence of NADPH is not observed); Escherichia coli [Batruch 2010]
- 1-[3-(3,4-dichlorophenoxy)propyloxy]-5-isopropylbiguanide (i.e. PS-16); Plasmodium falciparum [Adane 2008]
- 1-[3-(4-chlorophenoxy)propyloxy]-5-isopropylbiguanide (i.e. PS-33); Plasmodium falciparum [Adane 2008]
- 1-[3-(aminomethyl)phenyl]-6,6-dimethyl-1,6-dihydro-1,3,5-triazine-2,4-diamine; Escherichia coli [Srinivasan 2015a]
- 1-[3-chloro-4-(5-phenylpentyl)phenyl]-6,6-dimethyl-1,6-dihydro-1,3,5-triazine-2,4-diamine (uncompetitive versus NADPH, competitive versus 7,8-dihydrofolate); Escherichia coli [Srinivasan 2015a]
- 1-[4-(aminomethyl)phenyl]-6,6-dimethyl-1,6-dihydro-1,3,5-triazine-2,4-diamine; Escherichia coli [Srinivasan 2015a]
- 1-[4-(dimethylamino)phenyl]-6,6-dimethyl-1,6-dihydro-1,3,5-triazine-2,4-diamine; Escherichia coli [Srinivasan 2015a]
- 1-[4-[4-(2,4-dichlorophenyl)butyl]phenyl]-6,6-dimethyl-1,6-dihydro-1,3,5-triazine-2,4-diamine; Escherichia coli [Srinivasan 2015a]
- 1-N,4-N-bis(4-aminophenyl)benzene-1,4-dicarboxamide (NSC55152, complete inhibition at 1 mM); Escherichia coli [Srinivasan 2015b]
- 11H-benzo[b][1]benzazepine (NSC123458, 87% inhibition at 1 mM); Escherichia coli [Srinivasan 2015b]
- 2,2'-({6-[(4-nitrophenyl)amino]-1,3,5-triazine-2,4-diyl}diimino)diethanol (minimal inhibitory concentration: 0.149 mM); Plasmodium falciparum [Ojha 2011]
- 2,3-bis(hydrazino)quinoxaline; Plasmodium falciparum [Adane 2008]
- 2,4,6-Trinitrobenzenesulfonic acid; Enterococcus faecium [Freisheim 1984]
- 2,4-diamino-5,6-dihydro-6,6-dimethyl-5-(4'-methoxyphenyl)-s-triazine; Gallus gallus [Roth 1983]
- 2,4-diamino-5-((R)-3-(3,4,5-trimethoxyphenyl)but-1-ynyl)-6-methylpyrimidine (pH 7.0); Cryptosporidium hominis, Toxoplasma gondii [Pelphrey 2007]

References:
[Kraut 1987] Kraut, J.; Matthews, D.A. Dihydrofolate reductase (1987), Biol. Macromol. and Assem. (Junak, F. , McPherson, eds. ), 3, 1-71.
[Freisheim 1984] Freisheim, J.H.; Matthews, D.A. The comparative biochemistry of dihydrofolate reductase (1984), Folate Antagonists Ther. Agents (Sirotnak, F. M. , ed. ), 1, 69-131.
[Roth 1983] Roth, B.; Bliss, E.; Beddell, C.R. Inhibitors of dihydrofolate reductase (1983), Top. Mol. Struct. Biol., 3, 363-393.
[Baker 1969] Baker, B.R. Tissue-specific irreversible inhibitors of dihydrofolic reductase (1969), Acc. Chem. Res., 2, 129-136.
[Roth 1986] Roth, B. Design of dihydrofolate reductase inhibitors from X-ray crystal structures (1986), Fed. Proc., 45, 2765-2772.
[Gutteridge 1969] Gutteridge, W.E.; McCormack, J.J.; Jaffee, J.J. Presence and properties of dihydrofolate reductases within the genus Crithidia (1969), Biochim. Biophys. Acta, 178, 453-458.
[Baccanari 1975] Baccanari, D.; Phillips, A.; Smith, S.; Sinski, D.; Burchall, J. Purification and properties of Escherichia coli dihydrofolate reductase (1975), Biochemistry, 14, 5267-5273.
[Baccanari 1989] Baccanari, D.P.; Tansik, R.L.; Joyner, S.S.; Fling, M.E.; Smith, P.L. Characterization of Candida albicans dihydrofolate reductase (1989), J. Biol. Chem., 264, 1100-1107.
[Bachmann 1987] Bachmann, B.; Follmann, H. Deoxyribonucleotide biosynthesis in green algae: characterization of thymidylate synthase-dihydrofolate reductase in Scenedesmus obliquus (1987), Arch. Biochem. Biophys., 256, 244-252.
[Cella 1993] Cella, R.; Parisi, B. Dihydrofolate reductase and thymidylate synthase in plants: An open problem (1993), Physiol. Plant., 88, 509-521.
[Arrebola 1994] Arrebola, R.; Olmo, A.; Reche, P.; Garvey, E.P.; Santi, D.V.; Ruiz-Perez, L.M.; Gonzalez-Pacanowska, D. Isolation and characterization of a mutant dihydrofolate reductase-thymidylate synthase from methotrexate-resistant Leishmania cells (1994), J. Biol. Chem., 269, 10590-10596.
[Zolli-Juran 2003] Zolli-Juran, M.; Cechetto, J.D.; Hartlen, R.; Daigle, D.M.; Brown, E.D. High throughput screening identifies novel inhibitors of Escherichia coli dihydrofolate reductase that are competitive with dihydrofolate (2003), Bioorg. Med. Chem. Lett., 13, 2493-2496.
[Giladi 2003] Giladi, M.; Altman-Price, N.; Levin, I.; Levy, L.; Mevarech, M. FolM, a new chromosomally encoded dihydrofolate reductase in Escherichia coli (2003), J. Bacteriol., 185, 7015-7018.
[Navarro-Peran 2005] Navarro-Peran, E.; Cabezas-Herrera, J.; Hiner, A.N.; Sadunishvili, T.; Garcia-Canovas, F.; Rodriguez-Lopez, J.N. Kinetics of the inhibition of bovine liver dihydrofolate reductase by tea catechins: origin of slow-binding inhibition and pH studies (2005), Biochemistry, 44, 7512-7525.
[Redecke 2007] Redecke, L.; Brehm, M.A.; Bredehorst, R. Cloning and characterization of dihydrofolate reductase from a facultative alkaliphilic and halotolerant bacillus strain (2007), Extremophiles, 11, 75-83.
[Gangjee 2006] Gangjee, A.; Jain, H.D.; Phan, J.; Lin, X.; Song, X.; McGuire, J.J.; Kisliuk, R.L. Dual inhibitors of thymidylate synthase and dihydrofolate reductase as antitumor agents: design, synthesis, and biological evaluation of classical and nonclassical pyrrolo[2,3-d]pyrimidine antifolates(1) (2006), J. Med. Chem., 49, 1055-1065.
[Summerfield 2006] Summerfield, R.L.; Daigle, D.M.; Mayer, S.; Mallik, D.; Hughes, D.W.; Jackson, S.G.; Sulek, M.; Organ, M.G.; Brown, E.D.; Junop, M.S. A 2.13 A structure of E. coli dihydrofolate reductase bound to a novel competitive inhibitor reveals a new binding surface involving the M20 loop region (2006), J. Med. Chem., 49, 6977-6986.
[Kamchonwongpaisan 2007] Kamchonwongpaisan, S.; Vanichtanankul, J.; Taweechai, S.; Chitnumsub, P.; Yuthavong, Y. The role of tryptophan-48 in catalysis and binding of inhibitors of Plasmodium falciparum dihydrofolate reductase (2007), Int. J. Parasitol., 37, 787-793.
[Pelphrey 2007] Pelphrey, P.M.; Popov, V.M.; Joska, T.M.; Beierlein, J.M.; Bolstad, E.S.; Fillingham, Y.A.; Wright, D.L.; Anderson, A.C. Highly efficient ligands for dihydrofolate reductase from Cryptosporidium hominis and Toxoplasma gondii inspired by structural analysis (2007), J. Med. Chem., 50, 940-950.
[Sienkiewicz 2008] Sienkiewicz, N.; Jaros?awski, S.; Wyllie, S.; Fairlamb, A.H. Chemical and genetic validation of dihydrofolate reductase-thymidylate synthase as a drug target in African trypanosomes (2008), Mol. Microbiol., 69, 520-533.
[Schormann 2008] Schormann, N.; Senkovich, O.; Walker, K.; Wright, D.L.; Anderson, A.C.; Rosowsky, A.; Ananthan, S.; Shinkre, B.; Velu, S.; Chattopadhyay, D. Structure-based approach to pharmacophore identification, in silico screening, and three-dimensional quantitative structure-activity relationship studies for inhibitors of Trypanosoma cruzi dihydrofolate reductase function (2008), Proteins, 73, 889-901.
[Gangjee 2008c] Gangjee, A.; Qiu, Y.; Li, W.; Kisliuk, R.L. Potent dual thymidylate synthase and dihydrofolate reductase inhibitors: classical and nonclassical 2-amino-4-oxo-5-arylthio-substituted-6-methylthieno[2,3-d]pyrimidine antifolates (2008), J. Med. Chem., 51, 5789-5797.
[Srivastava 2008] Srivastava, V.; Kumar, A.; Mishra, B.N.; Siddiqi, M.I. Molecular docking studies on DMDP derivatives as human DHFR inhibitors (2008), Bioinformation, 3, 180-188.
[Gangjee 2009a] Gangjee, A.; Li, W.; Lin, L.; Zeng, Y.; Ihnat, M.; Warnke, L.A.; Green, D.W.; Cody, V.; Pace, J.; Queener, S.F. Design, synthesis, and X-ray crystal structures of 2,4-diaminofuro[2,3-d]pyrimidines as multireceptor tyrosine kinase and dihydrofolate reductase inhibitors (2009), Bioorg. Med. Chem., 17, 7324-7336.
[Liu 2009] Liu, J.; Bolstad, D.B.; Smith, A.E.; Priestley, N.D.; Wright, D.L.; Anderson, A.C. Probing the active site of Candida glabrata dihydrofolate reductase with high resolution crystal structures and the synthesis of new inhibitors (2009), Chem. Biol. Drug Des., 73, 62-74.
[Adane 2009] Adane, L.; Patel, D.S.; Bharatam, P.V. Shape- and chemical feature-based 3D-pharmacophore model generation and virtual screening: identification of potential leads for P. falciparum DHFR enzyme inhibition (2009), Chem. Biol. Drug Des., 75, 115-126.
[Adane 2008] Adane, L.; Bharatam, P.V. Modelling and informatics in the analysis of P. falciparum DHFR enzyme inhibitors (2008), Curr. Med. Chem., 15, 1552-1569.
[Banjanac 2009] Banjanac, M.; Tatic, I.; Ivezic, Z.; Tomic, S.; Dumic, J. Pyrimido-pyrimidines: A novel class of dihydrofolate reductase inhibitors (2009), Food Technol. Biotechnol., 47, 236-245.
[Gangjee 2008d] Gangjee, A.; Adair, O.O.; Pagley, M.; Queener, S.F. N9-substituted 2,4-diaminoquinazolines: synthesis and biological evaluation of lipophilic inhibitors of Pneumocystis carinii and Toxoplasma gondii dihydrofolate reductase (2008), J. Med. Chem., 51, 6195-6200.
[Bolstad 2008] Bolstad, D.B.; Bolstad, E.S.; Frey, K.M.; Wright, D.L.; Anderson, A.C. Structure-based approach to the development of potent and selective inhibitors of dihydrofolate reductase from Cryptosporidium (2008), J. Med. Chem., 51, 6839-6852.
[Beierlein 2008] Beierlein, J.M.; Frey, K.M.; Bolstad, D.B.; Pelphrey, P.M.; Joska, T.M.; Smith, A.E.; Priestley, N.D.; Wright, D.L.; Anderson, A.C. Synthetic and crystallographic studies of a new inhibitor series targeting Bacillus anthracis dihydrofolate reductase (2008), J. Med. Chem., 51, 7532-7540.
[Frey 2009] Frey, K.M.; Liu, J.; Lombardo, M.N.; Bolstad, D.B.; Wright, D.L.; Anderson, A.C. Crystal structures of wild-type and mutant methicillin-resistant Staphylococcus aureus dihydrofolate reductase reveal an alternate conformation of NADPH that may be linked to trimethoprim resistance (2009), J. Mol. Biol., 387, 1298-1308.
[Bennett 2009] Bennett, B.C.; Wan, Q.; Ahmad, M.F.; Langan, P.; Dealwis, C.G. X-ray structure of the ternary MTX-NADPH complex of the anthrax dihydrofolate reductase: a pharmacophore for dual-site inhibitor design (2009), J. Struct. Biol., 166, 162-171.
[Bag 2009] Bag, S.; Tawari, N.; Degani, M. Insight into inhibitory activity of mycobacterial dihydrofolate reductase inhibitors by in-silico molecular modeling approaches (2009), QSAR Comb. Sci., 28, 296-311.
[Bag 2010] Bag, S.; Tawari, N.R.; Degani, M.S.; Queener, S.F. Design, synthesis, biological evaluation and computational investigation of novel inhibitors of dihydrofolate reductase of opportunistic pathogens (2010), Bioorg. Med. Chem., 18, 3187-3197.
[Batruch 2010] Batruch, I.; Javasky, E.; Brown, E.D.; Organ, M.G.; Johnson, P.E. Thermodynamic and NMR analysis of inhibitor binding to dihydrofolate reductase (2010), Bioorg. Med. Chem., 18, 8485-8492.
[Ojha 2011] Ojha, H.; Gahlot, P.; Tiwari, A.K.; Pathak, M.; Kakkar, R. Quantitative Structure Activity Relationship Study of 2,4,6-Trisubstituted-s-triazine Derivatives as Antimalarial Inhibitors of Plasmodium Falciparum Dihydrofolate Reductase (2011), Chem. Biol. Drug Des., 77, 57-62.
[Cody 2015] Cody, V.; Pace, J.; Namjoshi, O.; Gangjee, A. Structure-activity correlations for three pyrido[2,3-d]pyrimidine antifolates binding to human and Pneumocystis carinii dihydrofolate reductase (2015), Acta Crystallogr. Sect. F, 71, 799-803 .
[Lamb 2014] Lamb, K.M.; Lombardo, M.N.; Alverson, J.; Priestley, N.D.; Wright, D.L.; Anderson, A.C. Crystal structures of Klebsiella pneumoniae dihydrofolate reductase bound to propargyl-linked antifolates reveal features for potency and selectivity (2014), Antimicrob. Agents Chemother., 58, 7484-7491 .
[Sharma 2013] Sharma, H.; Landau, M.; Vargo, M.; Spasov, K.; Anderson, K. First three-dimensional structure of Toxoplasma gondii thymidylate synthase-dihydrofolate reductase Insights for catalysis, interdomain interactions, and substrate channeling (2013), Biochemistry, 52, 7305-7317 .
[Bourne 2014] Bourne, C.; Wakeham, N.; Webb, N.; Nammalwar, B.; Bunce, R.; Berlin, K.; Barrow, W. The structure and competitive substrate inhibition of dihydrofolate reductase from Enterococcus faecalis reveal restrictions to cofactor docking (2014), Biochemistry, 53, 1228-1238 .
[Osorio 2013] Osorio, E.; Aguilera, C.; Naranjo, N.; Mari­n, M.; Muskus, C. Biochemical characterization of the bifunctional enzyme dihydrofolate reductase-thymidylate synthase from Leishmania (Viannia) and its evaluation as a drug target (2013), Biomedica, 33, 393-401 .
[Srinivasan 2015a] Srinivasan, B.; Tonddast-Navaei, S.; Skolnick, J. Ligand binding studies, preliminary structure-activity relationship and detailed mechanistic characterization of 1-phenyl-6,6-dimethyl-1,3,5-triazine-2,4-diamine derivatives as inhibitors of Escherichia coli dihydrofolate reductase (2015), Eur. J. Med. Chem., 103, 600-614 .
[Srinivasan 2015b] Srinivasan, B.; Skolnick, J. Insights into the slow-onset tight-binding inhibition of Escherichia coli dihydrofolate reductase detailed mechanistic characterization of pyrrolo [3,2-f] quinazoline-1,3-diamine and its derivatives as novel tight-binding inhibitors (2015), FEBS J., 282, 1922-1938 .
[Garro Martinez 2017] Garro Martinez, J.; Andrada, M.; Vega-Hissi, E.; Garibotto, F.; Nogueras, M.; Rodri­guez, R.; Cobo, J.; Enriz, R.; Estrada, M. Dihydrofolate reductase inhibitors a quantitative structure-activity relationship study using 2D-QSAR and 3D-QSAR methods (2017), Med. Chem. Res., 26, 247-261 .
[Gibson 2016] Gibson, M.W.; Dewar, S.; Ong, H.B.; Sienkiewicz, N.; Fairlamb, A.H. Trypanosoma brucei DHFR-TS revisited characterisation of a bifunctional and highly unstable recombinant dihydrofolate reductase-thymidylate synthase (2016), PLoS Negl. Trop. Dis., 10, e0004714 .
[Perez-Abraham 2016] Perez-Abraham, R.; Sanchez, K.; Alfonso, M.; Gubler, U.; Siekierka, J.; Goodey, N. Expression, purification and enzymatic characterization of Brugia malayi dihydrofolate reductase (2016), Protein Expr. Purif., 128, 81-85 .
[Mueller 2017] Mueller, L.; Hauser, P.; Gauye, F.; Greub, G. Lausannevirus encodes a functional dihydrofolate reductase susceptible to proguanil (2017), Antimicrob. Agents Chemother., 61, e02573 .
[BRENDA reference 764628] BRENDA reference 764628 
[Bibi 2021] Bibi, M.; Qureshi, N.; Sadiq, A.; Farooq, U.; Hassan, A.; Shaheen, N.; Asghar, I.; Umer, D.; Ullah, A.; Khan, F.; Salman, M.; Bibi, A.; Rashid, U. Exploring the ability of dihydropyrimidine-5-carboxamide and 5-benzyl-2,4-diaminopyrimidine-based analogues for the selective inhibition of L. major dihydrofolate reductase (2021), Eur. J. Med. Chem., 210, 112986 .
[Kimuda 2019] Kimuda, M.P.; Laming, D.; Hoppe, H.C.; Tastan Bishop, Oe. Identification of novel potential inhibitors of pteridine reductase 1 in Trypanosoma brucei via computational structure-based approaches and in vitro inhibition assays (2019), Molecules, 24, 142 .
[Tassone 2021] Tassone, G.; Landi, G.; Linciano, P.; Francesconi, V.; Tonelli, M.; Tagliazucchi, L.; Costi, M.P.; Mangani, S.; Pozzi, C. Evidence of pyrimethamine and cycloguanil analogues as dual inhibitors of Trypanosoma brucei pteridine reductase and dihydrofolate reductase (2021), Pharmaceuticals, 14, 636 .
[Tobias 2018] Tobias, A.M.; Toska, D.; Lange, K.; Eck, T.; Bhat, R.; Janson, C.A.; Rotella, D.P.; Gubler, U.; Goodey, N.M. Expression, purification, and inhibition profile of dihydrofolate reductase from the filarial nematode Wuchereria bancrofti (2018), PLoS ONE, 13, e0197173 .